Agonism, Estrogen receptor leads to Sine oculis homeobox 1 gene expression, increased
Key event relationship 3561, AOP-Wiki
Upstream event: Agonism, Estrogen receptor
Downstream event: Sine oculis homeobox 1 gene expression, increased

Taxa (evidence): Homo sapiens, mouse (high), Vertebrates
Life stages: Perinatal (high), Birth to < 1 month (high), 3 to < 6 months (high), 6 to < 12 months (high), 1 to < 2 years (high), Adult (high)
Sex: Female (high), Male

Part of:
- Early-life estrogen receptor agonism leading to endometrial adenosquamous carcinoma via promotion of sine oculis homeobox 1 progenitor cells (AOP 167)

Description:
Genistein (GEN) and diethylstilbestrol (DES), known estrogen receptor agonists, induce Sine oculis homeobox 1 (SIX1) gene expression in neonatal exposures, in the female murine model. There is evidence that this occurs through epigenetic modification during developmental exposures. This epigenetic modification appears necessary for adults to continue overexpression of SIX1 in response to estrogen receptor agonism.

Evidence collection:
This Key Event Relationship was part of an Environmental Protection Agency effort to develop AOPs that establish scientifically supported causal linkages between alternative endpoints measured using new approach methodologies (NAMs) and guideline apical endpoints measured in Tier 1 and Tier 2 test guidelines (U.S. EPA, 2024) employed by the Endocrine Disruptor Screening Program (EDSP). A series of key events that represent significant, measurable, milestones connecting molecular initiation to apical endpoints indicative of adversity were identified based on scientific review articles and empirical studies. Additionally, scientific evidence supporting the causal relationships between each pair of key events was assembled and evaluated. The present effort focused primarily on empirical studies with laboratory rodents and other mammals.
Suen et al., 2016 was used as an originating publication followed by further investigation of the bibliography and google scholar to retrieve full articles. Searches were also conducted using key terms "ER agonism", "SIX1 expression" and various animal and laboratory animal models.

Biological plausibility:
Jefferson et al., 2013 presented data suggesting in vivo developmental exposure to estrogenic endocrine-disrupting chemicals can modify the epigenetic landscape of the SIX1 locus via a consolidation of associated histone (H3K27me3, HK3K4me3, H4K5ac, and H3K9ac) modifications over time. And, that these activating histone marks could explain the increased Six1 expression in adult uteri after DES treatment.
Jefferson et al., 2011 showed, in control mice, SIX1 is expressed in the cervix and vagina but not in the uterus. This suggests developmental influence by regulators of anterior-posterior patterning like Hoxa genes. Jefferson et al., 2013 couldn’t identify a consensus estrogen response element (ERE) upstream from the Six1 transcription start site; however, the increased expression of this gene in response to DES suggests either that there is a regulatory ERE located elsewhere or that a non–ERE-mediated tethering mechanism of transcriptional activation occurs (Heldring et al., 2007 and Jakacka et al., 2002).
Suen et al., 2019 proposed a model for the role of SIX1 in epigentic modification during developmental exposures to ER agonsists. “During normal uterine development, a population of poorly differentiated CK14+/18+ epithelial cells arise in the endometrial glands. Under normal conditions (no DES exposure) transient SIX1 expression mediates differentiation of these cells into mature luminal CK14-/18+ cells in the presence of endogenous estrogen. Neonatal exposure to DES results in epigenetic alterations that lead to initiation and promotion of the CK14+/18+ population either directly (e.g. via ER activation) or indirectly (e.g. via increased response to endogenous estrogen levels after puberty) (Newbold et al., 1990; Ostrander et al., 1985). The initiated CK14+/18+ cells that may ultimately become transformed serve as a pool of cancer cells-of-origin (Visvader 2011, Rycaj and Tang 2015). Persistent upregulation of SIX1 enables many of the CK14+/18+ cells to differentiate into mature CK14+/18-/SIX1+ basal cells or CK14-/18+/SIX1+ luminal cells. These basal cells surround luminal cells and may in some cases progress to squamous metaplasia (Suen et al., 2018). SIX1+ cell types that exhibit more mature basal (CK14+/18-) or luminal (CK14-/18+) differentiation patterns may be inherently less susceptible to transformation because of their more advanced differentiation state (Schwitalla et al., 2013, White and Lowry 2015). In our model, the absence of SIX1 results in a differentiation blockade of CK14+/18+ epithelial cells, leading to dysplastic endometrial glands and a larger pool of progenitor cells that may be later promoted to neoplasia following DES exposure.”
SIX1 has demonstrated autoregulatory expression via SIX homeoprotein binding sites during sensory organ development (Sato et al., 2012 and Grifone et al., 2005). DES-mediated initiation of inappropriate Six1 expression during neonatal treatment could cause a persistent positive feedback loop in the absence of appropriate inhibitory mechanisms and thereby result in continued Six1 expression (Jefferson et al., 2013).

Empirical evidence:
Following a 5-day neonatal exposure to GEN (50 mg/kg/day) or DES (1mg/kg/day), uterine Six1 transcript expression is increased at post-natal day 5 (final day of treatment), post-natal day 22, and 2 months of age (Jefferson et al., 2011 and Jefferson et al., 2013)
Jefferson et al., 2011 showed that pre-treatment with an estrogen receptor (ER) antagonist blocked neonatal GEN-induced Six1 transcript expression. Additionally, exposing adult control mice to estradiol or DES did not induce uterine Six1 expression (Jefferson et al., 2013). Taken together, these data suggest that neonatal estrogenic chemical exposure induces Six1 expression and reprograms Six1 to be responsive to later estrogen exposure.

Quantitative understanding:
There doesn't appear to be a quantitative threshold established in the literature for how much estrogen receptor agonism is needed to elicit upregulation of SIX1. Instead, it appears that timing of ER agonism, during neonatal development, is more critical to subsequent SIX1 expression in adults. It has been shown ER agonism in adulthood doesn’t upregulate SIX1 expression without developmental priming (Suen et al., 2016).

Time scale:
Suen et al., 2016 performed SIX1 immunohistochemistry on uteri collected on the final day of treatment (PND5) with GEN (50 mg/kg/day) or DES (1mg/kg/day) and at 6 months of age, when endometrial carcinoma was first observed. They found SIX1 was not present at either PND5 or in the vast majority of mice at 6 months of age in controls. In contrast, in both neonatally GEN and DES exposed groups, nuclear SIX1 was present on PND5 and continue to be present at 6 months of age.

Taxonomic applicability:
Taxonomic Applicability
The evidence presented here is focused on human and mouse models. However, estrogen receptor and subsequent six1 expression could plausibly occur across a variety of vertebrates consider the conservation of both estrogen receptors and the six1 gene.
Lifestage Applicability
Estrogen agonism and its affect on SIX1 expression have been measured during embyogenesis and, when re-activated, in adults under certain conditions.
Sex Applicability
The evidence presented here is related to the effects of estrogen agonism on six1 expression in females. However, estrogen receptor agonism and downstream effects on six1 could happen in males as well.

References:
Grifone, R., Demignon, J., Houbron, C., Souil, E., Niro, C., Seller, M. J., ... & Maire, P. (2005). Six1 and Six4 homeoproteins are required for Pax3 and Mrf expression during myogenesis in the mouse embryo.
Heldring, N., Isaacs, G. D., Diehl, A. G., Sun, M., Cheung, E., Ranish, J. A., & Kraus, W. L. (2011). Multiple sequence-specific DNA-binding proteins mediate estrogen receptor signaling through a tethering pathway. Molecular endocrinology, 25(4), 564-574.
Jakacka, M., Ito, M., Martinson, F., Ishikawa, T., Lee, E. J., & Jameson, J. L. (2002). An estrogen receptor (ER) α deoxyribonucleic acid-binding domain knock-in mutation provides evidence for nonclassical ER pathway signaling in vivo. Molecular Endocrinology, 16(10), 2188-2201.
Jefferson, W. N., Chevalier, D. M., Phelps, J. Y., Cantor, A. M., Padilla-Banks, E., Newbold, R. R., ... & Williams, C. J. (2013). Persistently altered epigenetic marks in the mouse uterus after neonatal estrogen exposure. Molecular endocrinology, 27(10), 1666-1677.
Jefferson, W. N., Padilla-Banks, E., Phelps, J. Y., Gerrish, K. E., & Williams, C. J. (2011). Permanent oviduct posteriorization after neonatal exposure to the phytoestrogen genistein. Environmental health perspectives, 119(11), 1575–1582.
Newbold, R. R., Bullock, B. C., & McLachlan, J. A. (1990). Uterine adenocarcinoma in mice following developmental treatment with estrogens: a model for hormonal carcinogenesis. Cancer research, 50(23), 7677-7681.
Ostrander, P. L., Mills, K. T., & Bern, H. A. (1985). Long-term responses of the mouse uterus to neonatal diethylstilbestrol treatment and to later sex hormone exposure. Journal of the National Cancer Institute, 74(1), 121-135.
Reichenberger, K. J., Coletta, R. D., Schulte, A. P., Varella-Garcia, M., & Ford, H. L. (2005). Gene amplification is a mechanism of Six1 overexpression in breast cancer. Cancer research, 65(7), 2668-2675.
Rycaj, K., & Tang, D. G. (2015). Cell-of-origin of cancer versus cancer stem cells: assays and interpretations. Cancer research, 75(19), 4003-4011.
Sato, S., Ikeda, K., Shioi, G., Nakao, K., Yajima, H., & Kawakami, K. (2012). Regulation of Six1 expression by evolutionarily conserved enhancers in tetrapods. Developmental biology, 368(1), 95-108.
Schwitalla, S., Fingerle, A. A., Cammareri, P., Nebelsiek, T., Göktuna, S. I., Ziegler, P. K., ... & Greten, F. R. (2013). Intestinal tumorigenesis initiated by dedifferentiation and acquisition of stem-cell-like properties. Cell, 152(1), 25-38.
Suen, A. A., Jefferson, W. N., Wood, C. E., Padilla-Banks, E., Bae-Jump, V. L., & Williams, C. J. (2016). SIX1 oncoprotein as a biomarker in a model of hormonal carcinogenesis and in human endometrial cancer. Molecular Cancer Research, 14(9), 849-858.
Suen, A. A., Jefferson, W. N., Williams, C. J., & Wood, C. E. (2018). Differentiation patterns of uterine carcinomas and precursor lesions induced by neonatal estrogen exposure in mice. Toxicologic pathology, 46(5), 574-596.
Suen, A. A., Jefferson, W. N., Wood, C. E., & Williams, C. J. (2019). SIX1 regulates aberrant endometrial epithelial cell differentiation and cancer latency following developmental estrogenic chemical exposure. Molecular Cancer Research, 17(12), 2369-2382.
Visvader, J. E. (2011). Cells of origin in cancer. Nature, 469(7330), 314-322.
White, A. C., & Lowry, W. E. (2015). Refining the role for adult stem cells as cancer cells of origin. Trends in cell biology, 25(1), 11-20.